Cinchophen (BAN)
KEGG drug D07280
Also called: Cincain (TN)

[Properties]
- Formula: C16H11NO2
- Exact mass: 249.0790
- Mol weight: 249.26

[Efficacy]
- Analgesic, Anti-inflammatory, Antipyretic, Gout suppressant

[Interactions]
- DDI search

[Classification]
- Anatomical Therapeutic Chemical (ATC) classification > M MUSCULO-SKELETAL SYSTEM > M04 ANTIGOUT PREPARATIONS > M04A ANTIGOUT PREPARATIONS > M04AC Preparations with no effect on uric acid metabolism > M04AC02 Cinchophen

[Comment]
- Name previously used: Phenylcinchoninic acid
- ATC code: M04AC02

[Cross-references]
- CAS: 132-60-5
- PubChem: 51091618
- LigandBox: D07280
- J-GLOBAL: J5.573E
